Complex: RFX5-RFXANK-RFXAP complex
Species: Homo sapiens
Database: CORUM
Functions: DNA-binding transcription factor activity
Purification: cross-linking study; x-ray crystallography
Reference: PMID 20637319

Subunits (3):
- RFXANK (regulatory factor X associated ankyrin containing protein): DNA-binding protein RFXANK
- RFX5 (regulatory factor X5): DNA-binding protein RFX5
- RFXAP (regulatory factor X associated protein): Regulatory factor X-associated protein
